CDK15 (Homo sapiens): relations recorded in Comparative Toxicogenomics Database
Pathway Commons computed the links between genes from records about chemicals. Many just mean that two genes share a chemical or a treatment in the cited papers.

CDK15 is affected by Aflatoxin B2 alpha [PMID 30157460]; CGP 52608 [PMID 28238834]; S-(1,2-dichlorovinyl)-L-cysteine [PMID 35811015]; aflatoxin B1 [PMID 30157460]; aristolochic acid A [PMID 33212167]; benzo[a]pyrene [PMID 27901495, 30157460]; benzo[e]pyrene [PMID 30157460]; bisphenol A [PMID 31601247]; cadmium atom [PMID 35301059]; lipopolysaccharide [PMID 35811015]; malathion [PMID 37047231]; methapyrilene [PMID 30157460]; methylisothiazolinone [PMID 31629900]; nickel atom [PMID 24768652, 25583101]; niclosamide [PMID 36318118]; p-chloromercuribenzoic acid [PMID 27188386]; paracetamol [PMID 26690555]; valproic acid [PMID 29154799].
CDK15 is in a complex with RORA.